exochelins
Homo sapiens, Comparative Toxicogenomics Database, MeSH C010953

Exochelins results in increased expression of protein:
- BNIP3, VEGFA (PMID 12460908)

Exochelins results in increased expression of:
- EPAS1 (PMID 12460908)

Interactions in context:
- exochelins results in increased stability of and results in increased expression of HIF1A protein (PMID 12460908)
